Candidate Homo sapiens genes, from OCR of the figure and alias matching: GNA12, MAPK8, ARHGEF12, GNA13, PPP1R12A, RHOD, RHOA, MAPK9, MAPK10

Caption: Schematic diagram demonstrating the effects of cytokines on signaling pathways mediating sustained contraction in colonic longitudinal smooth muscle cells. Sustained contraction in response to ACh is mediated by activation of Rho kinase and ZIP kinase and phosphorylation of MYPT1 and MLC20 via Gα12/LARG/RhoA pathway. IL-1β or TNF-α stimulates JNK activity and increases LARG expression leading to stimulation of RhoA/Rho kinase/ZIP kinase pathway and augmentation of sustained muscle contraction. Increase in sustained contraction by cytokines is facilitated by concomitant decrease in telokin expression and MLCP activity.
Paper: Jun kinase-induced overexpression of leukemia-associated Rho GEF (LARG) mediates sustained hypercontraction of longitudinal smooth muscle in inflammation. Othman Al-Shboul, et al. Am J Physiol Cell Physiol. 2014 Jun 15;306(12):C1129-C1141. PMC4060000, Fig. 10
Pathway figure: Schematic diagram demonstrating the effects of cytokines on signaling pathways mediating sustained contraction in colonic longitudinal smooth muscle cells
